2-O-(long-chain fatty acyl)-alpha,alpha-trehalose (cpd38195) in ModelSEED biochemistry

formula C13H21O12R, charge 0; SMILES *C(=O)O[C@H]1[C@@H](O[C@H]2O[C@H](CO)[C@@H](O)[C@H](O)[C@H]2O)O[C@H](CO)[C@@H](O)[C@@H]1O

ChEBI 142477

Formed in:
- TRHL + C26-CoA <=> CoA + 2-O-(long-chain fatty acyl)-alpha,alpha-trehalose (rxn54398)
Consumed in:
- a mycolipenoyl-CoA + 2-O-(long-chain fatty acyl)-alpha,alpha-trehalose <=> CoA + 2-O-(long-chain fatty acyl)-3-O-mycolipenoyl-trehalose (rxn50816)